Somatic Mutations on the Immune Response of the Tumor Microenvironment in Prostate Cancer
The Role of Somatic Mutations on the Immune Response of the Tumor Microenvironment in Prostate Cancer. Camila Morais Melo, et al. Int J Mol Sci. 2021 Sep;22(17):9550. PMC8431051, F2

Mutation and gene expression changes leading to cellular and immune evasion effects in the TME of PCa. The various somatic mutations can influence the non-cancerous cell in the tumor microenvironment of prostate cancer. CCL2 (C-C Motif Chemokine Ligand 2), CD8+ T cell (cytotoxic T lymphocyte), CSF1 (colony Stimulating Factor 1), CXCL8 (C-X-C Motif Chemokine Ligand 8), DC (dendritic cells), ERG (ETS Transcription Factor ERG), FoxP3+ (Forkhead box p3), FoxP3+ T cell (regulatory T lymphocyte), IDO1 (indoleamine 2,3-Dioxygenase 1), IL-1β (interleukin 1, beta), IL-8 (interleukin 8), MDSC (myeloid-derived suppressor cell), NK (natural killer cell), PTEN (phosphatase and tensin homologue), TGFβ (transforming growth factor beta), TME (tumor microenvironment), TMPRSS2 (Transmembrane Serine Protease 2), TP53 (Protein Coding), WNT (important pathway for immune cell maintenance and renewal). Up arrows (increase). Down arrows (decrease) [,,,,,,,,,,,,,,,,,].

Candidate Homo sapiens genes, from OCR of the figure and alias matching: CCL2, CXCL8, IMPACT, PTEN, TP53, CSF1, ERG, FOXP3, IDO1
